MNXR196205: feruloyl-CoA:feruloyl-diketide-CoA C-feruloyltransferase (thioester-hydrolysing and decarboxylating)

Reaction: curcumin + CO2 + 4 H(+) + 2 CoA = (E)-feruloyl-CoA + Feruloyl-diketide-CoA + H2O
Mass and charge balanced.
Compounds:
- curcumin (MNXM1363622; chebi:3962), C21H20O6, charge 0, SMILES COC1=C(O)C=CC(/C=C/C(=O)CC(=O)/C=C/C2=CC(OC)=C(O)C=C2)=C1
- CO2 (MNXM13; chebi:16526), CO2, charge 0, SMILES O=C=O
- H(+) (MNXM1; mnx:PROTON), H, charge 1, SMILES [H+]
- CoA (MNXM727276; chebi:57287), C21H32N7O16P3S, charge -4, SMILES CC(C)(COP(=O)([O-])OP(=O)([O-])OC[C@H]1O[C@@H](N2C=NC3=C2N=CN=C3N)[C@H](O)[C@@H]1OP(=O)([O-])[O-])[C@@H](O)C(=O)NCCC(=O)NCCS
- (E)-feruloyl-CoA (MNXM1369395; chebi:87305), C31H40N7O19P3S, charge -4, SMILES COC1=CC(/C=C/C(=O)SCCNC(=O)CCNC(=O)[C@H](O)C(C)(C)COP(=O)([O-])OP(=O)([O-])OC[C@H]2O[C@@H](N3C=NC4=C3N=CN=C4N)[C@H](O)[C@@H]2OP(=O)([O-])[O-])=CC=C1O
- Feruloyl-diketide-CoA (MNXM735433; keggC:C17741), C33H46N7O20P3S, charge 0, SMILES COC1=CC(/C=C/C(=O)CC(=O)SCCNC(=O)CCNC(=O)[C@H](O)C(C)(C)COP(=O)(O)OP(=O)(O)OC[C@H]2O[C@@H](N3C=NC4=C3N=CN=C4N)[C@H](O)[C@@H]2OP(=O)(O)O)=CC=C1O
- H2O (WATER; mnx:WATER), H2O, charge 0, SMILES [H]O[H]
EC numbers: 2.3.1.-; 2.3.1.217 (curcumin synthase)

The same reaction in each source database:
- Rhea 34823: (E)-feruloylacetyl-CoA + (E)-feruloyl-CoA + H2O = curcumin + CO2 + 2 CoA
- ModelSEED rxn14065 (feruloyl-CoA:feruloyl-diketide-CoA C-feruloyltransferase (thioester-hydrolysing and decarboxylating); R08810; feruloyl-CoA:feruloyl-diketide-CoA C-feruloyltransferase(thioester-hydrolysing and decarboxylating); feruloyl-CoA:feruloylacetyl-CoA feruloyltransferase (curcumin-forming)): H2O + Feruloyl-CoA + Feruloyl-diketide-CoA = 2 CoA + CO2 + Curcumin
